Sodium D-lactate (cpd30702) in ModelSEED biochemistry

Formed in:
- Sodium D-lactate [inside] <=> Sodium D-lactate [outside] (rxn39239)